Automatic matches of the figure's words to Homo sapiens gene names (unchecked): H1-4, PTS, MIR1-2

Caption: Schematic representation of the phenylpropanoid pathway, showing the key intermediates and enzymes associated with isoflavone biosynthesis, and partial regulation pathway. Isoflavones are biosynthesized via a phenylalanine-dependent pathway in the presence of a wide range of enzymes. Regarding regulation, GmMYB29 activates chalcone synthase (CHS) expression, whereas GmMYB176 inhibits CHS expression. Furthermore, Gma-miRNA26, Gma-miRNA269, and Gma-miRNA28 suppress the gene expression or enzymatic activity of 4-coumarate-CoA ligase (4CL), isoflavone synthase (IFS), and glucosyltransferase (GT), respectively. Dotted lines represent the unclear role of miRNA in the pathway [,]. This isoflavone biosynthetic pathway is adapted from “USDA Database for the Isoflavone Content of Selected Foods Release 2.0 (http://www.ars.usda.gov/nutrientdata; accessed on 1 March 2021).
Paper: Current Perspectives on the Beneficial Effects of Soybean Isoflavones and Their Metabolites for Humans. Il-Sup Kim. Antioxidants (Basel). 2021 Jul;10(7):1064. PMC8301030, F1
Pathway figure: Current Perspectives on the Beneficial Effects of Soybean Isoflavones and Their Metabolites for Humans
